Organism: Homo sapiens
Category: Metabolic

Description
Celiprolol is a drug that is not metabolized by the human body as determined by current research and biotransformer analysis. Celiprolol passes through the liver and is then excreted from the body mainly through the kidney.

Proteins
Solute carrier organic anion transporter family member 1B1 (SLCO1B1, Q9Y6L6)

Compounds and other labels in the diagram
Liver

References
PMID 29126136

Pathway: Celiprolol Drug Metabolism (PW132585)